Pathway figure: Stochastic Model of Integrin-Mediated Signaling and Adhesion Dynamics at the Leading Edges of Migrating Cells
Paper: Stochastic Model of Integrin-Mediated Signaling and Adhesion Dynamics at the Leading Edges of Migrating Cells. Murat Cirit, et al. PLoS Comput Biol. 2010 Feb;6(2):e1000688. PMC2829041, F1
Automatic matches of the figure's words to Homo sapiens gene names (unchecked): PAK4, GIT1, PAK3, RAC2, PAK1, PAK6, RAC3, PAK2, RHOG, PAK5, RAC1

Caption: The rates of nascent adhesion formation and turnover depend on the velocity of membrane protrusion (v), and the formation rate depends also on the density and composition of ECM. Nascent adhesions promote further protrusion by mediating activation of Rac, utilizing a pathway that is reinforced by positive feedback as shown. Those nascent adhesions that are not turned over mature to form stable adhesions, a process that is reinforced by myosin-mediated feedback in our model. We also include a mechanism whereby stable adhesions directly antagonize protrusion. Stable adhesions disassemble over a relatively long time scale, and their influence on processes at the leading edge is also diminished by convective (v-dependent) transport.
